Type: protein
Organism: Homo sapiens

Curated causal relations that act on it:
1. CNTNAP1 (Contactin-associated protein 1) up-regulates the activity of [this protein] by relocalization.
  Evidence (PMID 11069942; Mus musculus, sciatic nerve): These results suggest that the targeting of contactin to different axonal domains may be determined, in part, via its association with Caspr.
2. CNTNAP2 (Contactin-associated protein-like 2) up-regulates the activity of [this protein] by relocalization.
  Evidence (PMID 11069942; Mus musculus, sciatic nerve): These results suggest that the targeting of contactin to different axonal domains may be determined, in part, via its association with Caspr.

Regulated entity: CNTN1
Identifier: Q12860
Protein name: Contactin-1